Organism: Mus musculus

Ligands in cell-cell communication lists:
- F2 (Prothrombin): listed by Cain 2020, LIANA mouse consensus, NicheNet v1, Skelly 2018; predicted
- Vwf (von Willebrand factor): listed by CellTalkDB, NicheNet v1; PMID 15381249
- F11 (Coagulation factor XI): listed by LIANA mouse consensus
- F12 (Coagulation factor XII): listed by LIANA mouse consensus
- F9 (Coagulation factor IX): listed by NicheNet v1; predicted
- Vcam1 (Vascular cell adhesion protein 1): listed by NicheNet v1; predicted

Receptor: Gp1bb
Protein name: Platelet glycoprotein Ib beta chain